Nos1-Xdh complex
Mus musculus, CORUM

Functions: response to oxidative stress
Cell line: heart
Purification: coimmunoprecipitation
Reference: PMID 15486091

Subunits (2):
- Nos1 (nitric oxide synthase 1, neuronal): Nitric oxide synthase, brain
- Xdh (xanthine dehydrogenase): Xanthine dehydrogenase/oxidase
